# The Universal Stress Protein-B (UspB) Family (TC 9.B.4)

Transporter Classification Database family. Class 9: Incompletely Characterized Transport Systems; subclass 9.B: Putative transport proteins. 1 transport systems.

9.B.4.1.1  The universal stress protein-B (UspB). This protein, a member of the sigma S regulon, has been shown to facilitate RuvC resolvase function during DNA repair and is therefore not likely to be a transporter (Persson et al. 2010).
Example: UspB of E. coli (P0A8S5) [Enteric bacteria]
Protein: uspB (P0A8S5) - Universal stress protein B - Escherichia coli (strain K12) - 3 TMS - Cell inner membrane / Multi-pass membrane protein
PMIDs: 8041620, 9278503, 16738553, 9829921, 15919996
Pfam: PF10625